Type: peptide

Targets:
- CRF1 receptor [CRHR1] (agonist, full agonist; pKd 8.6-9.5; human; PMID 15450949, 11123370, 8612563)
- CRF2 receptor [Crhr2] (agonist, full agonist; pKd 8.7; rat; PMID 8612563)
- CRF2 receptor [Crhr2] (agonist, full agonist; pKd 8.8; mouse; PMID 8612563)
- CRF2 receptor [CRHR2] (agonist, full agonist; pKd 9.0-9.6; human; PMID 15450949, 11123370)

Ligand: urocortin 1